MNXR176332: UDP-galactose-dependent digalactosyldiacylglycerol synthase

Reaction: UDP + H(+) + 1-18:0-2-18:1-digalactosyldiacylglycerol = UDP-alpha-D-galactose + 1-18:0-2-18:1-monogalactosyldiacylglycerol
Mass and charge balanced.
Compounds:
- UDP (MNXM1102128; chebi:58223), C9H11N2O12P2, charge -3, SMILES O=C1C=CN([C@@H]2O[C@H](COP(=O)([O-])OP(=O)([O-])[O-])[C@@H](O)[C@H]2O)C(=O)N1
- H(+) (MNXM1; mnx:PROTON), H, charge 1, SMILES [H+]
- 1-18:0-2-18:1-digalactosyldiacylglycerol (MNXM32524; metacycM:CPD-8306), C51H94O15, charge 0, SMILES CCCCCCCC/C=C\CCCCCCCC(=O)OC(COC(=O)CCCCCCCCCCCCCCCCC)COC1OC(COC2OC(CO)C(O)C(O)C2O)C(O)C(O)C1O
- UDP-alpha-D-galactose (MNXM1104754; chebi:66914), C15H22N2O17P2, charge -2, SMILES O=C1C=CN([C@@H]2O[C@H](COP(=O)([O-])OP(=O)([O-])O[C@H]3O[C@H](CO)[C@H](O)[C@H](O)[C@H]3O)[C@@H](O)[C@H]2O)C(=O)N1
- 1-18:0-2-18:1-monogalactosyldiacylglycerol (MNXM32525; metacycM:CPD-8314), C45H84O10, charge 0, SMILES CCCCCCCC/C=C\CCCCCCCC(=O)OC(COC(=O)CCCCCCCCCCCCCCCCC)COC1OC(CO)C(O)C(O)C1O
EC numbers: 2.4.1.241 (digalactosyldiacylglycerol synthase)

The same reaction in each source database:
- ModelSEED rxn22696 (UDP-galactose-dependent digalactosyldiacylglycerol synthase; DGD1; DGD2; DGDG synthase (ambiguous); RXN-1225.c.metaexp.CPD-8306_CPD-8314; UDP-galactose-dependent DGDG synthase; UDP-galactose:3-(beta-D-galactosyl)-1,2-diacyl-sn-glycerol 6-alpha-galactosyltransferase; UDP-galactose:MGDG galactosyltransferase; digalactosyldiacylglycerol synthase): UDP-galactose + 1-18:0-2-18:1-monogalactosyldiacylglycerol = UDP + 1-18:0-2-18:1-digalactosyldiacylglycerol
- ModelSEED rxn37138 (UDP-galactose-dependent digalactosyldiacylglycerol synthase; DGD1; DGD2; DGDG synthase (ambiguous); RXN-1225.d.metaexp.CPD-8306_CPD-8314; UDP-galactose-dependent DGDG synthase; UDP-galactose:3-(beta-D-galactosyl)-1,2-diacyl-sn-glycerol 6-alpha-galactosyltransferase; UDP-galactose:MGDG galactosyltransferase; digalactosyldiacylglycerol synthase): UDP-galactose + 1-18:0-2-18:1-monogalactosyldiacylglycerol = UDP + 1-18:0-2-18:1-digalactosyldiacylglycerol
